Automatic matches of the figure's words to Homo sapiens gene names (unchecked): TSC1, TSC2, CNTF

Caption: The serine at position 16 of hRheb is sensitive to tuberous sclerosis complex (TSC) GTPase activation. hRheb(S16H), which has a mutation of the serine to histidine, is resistant to this activation and consequently cause its persistent GTP-bound, activated state []. The accumulation of hRheb(S16H) stimulates the expression of CNTF and its receptor in dopaminergic neurons, which can consequentially protect the nigrostriatal dopaminergic projection from neurotoxicity, even though it is obscure whether CNTF produced by hRheb(S16H) is involved in other potential mechanisms for protection of dopaminergic neurons (dotted arrow).
Paper: Activation of CNTF/CNTFRα Signaling Pathway by hRheb(S16H) Transduction of Dopaminergic Neurons In Vivo . Kyoung Hoon Jeong, et al. PLoS One. 2015;10(3):e0121803. PMC4370699, F5
Pathway figure: Activation of CNTF/CNTFRA Signaling Pathway by hRheb(S16H) Transduction of Dopaminergic Neurons In Vivo
